Cyb5r4 (MGI:MGI:2386848)
Organism: Mus musculus
Type: Gene Ontology causal activity model

Annotated activities:
- Cyb5r4 has cytochrome-b5 reductase activity, acting on NAD(P)H [direct assay: PMID 15131110]
- Cyb5r4 has heme binding [sequence orthology: PMID 10611283]
- Cyb5r4 acts causally upstream of or within cell development (occurs in type B pancreatic cell) [mutant phenotype: PMID 15247412]
- Cyb5r4 acts causally upstream of or within heme metabolic process [sequence orthology: PMID 10611283]
- Cyb5r4 acts causally upstream of or within insulin secretion [mutant phenotype: PMID 15247412]
- Cyb5r4 acts causally upstream of or within glucose homeostasis [mutant phenotype: PMID 15247412]
- Cyb5r4 acts causally upstream of or within response to antibiotic [mutant phenotype: PMID 17343567]
- Cyb5r4 has protein binding; input Hpcal1 [physical interaction: PMID 14739275]
- Cyb5r4 has protein binding; input Hpca [physical interaction: PMID 14739275]
Other statements:
- Cyb5r4 (located in cytoplasm) [sequence orthology: PMID 10611283]
- Cyb5r4 (located in endoplasmic reticulum) [direct assay: PMID 15131110]
- cytochrome-b5 reductase activity, acting on NAD(P)H